EC 2.7.1.200: protein-Npi-phosphohistidine-galactitol phosphotransferase (BRENDA)
Reaction: [protein]-Npi-phospho-L-histidine + galactitol[side 1] = [protein]-L-histidine + galactitol 1-phosphate[side 2]
Class: Transferases > Transferring phosphorus-containing groups > Phosphotransferases with an alcohol group as acceptor
Synonyms: EIIGat, ElIgat, galactitol PTS permease, galactitol-specific enzyme II, galactitol-specific phosphoenolpyruvate-dependent phosphotransferase system, galactitol-specific transporter, gatA, gatABC, GatB, IIBgat, IIGat
KEGG pathways: Galactose metabolism
MetaCyc pathways: galactitol degradation

Nobelmann, B.; Lengeler, J.W. Sequence of the gat operon for galactitol utilization from a wild-type strain EC3132 of Escherichia coli (1995), Biochim. Biophys. Acta, 1262, 69-72.
Organisms: Escherichia coli, Escherichia coli EC3132
Natural substrates and products: [protein]-Npi-phospho-L-histidine + galactitol[side 1] -> [protein]-L-histidine + galactitol 1-phosphate[side 2] [Escherichia coli, Escherichia coli EC3132]
Localisation: membrane [Escherichia coli]
Names used: ElIgat [Escherichia coli]; galactitol-specific enzyme II [Escherichia coli]; gatABC [Escherichia coli]

Nobelmann, B.; Lengeler, J.W. Molecular analysis of the gat genes from Escherichia coli and of their roles in galactitol transport and metabolism (1996), J. Bacteriol., 178, 6790-6795.
Organisms: Escherichia coli, Escherichia coli K12 JWL194BN
Natural substrates and products: [protein]-Npi-phospho-L-histidine + galactitol[side 1] -> [protein]-L-histidine + galactitol 1-phosphate[side 2] [Escherichia coli, Escherichia coli K12 JWL194BN]
Localisation: membrane [Escherichia coli]
Names used: gatABC [Escherichia coli]; IIGat [Escherichia coli]

Lengeler, J. Nature and properties of hexitol transport systems in Escherichia coli (1975), J. Bacteriol., 124, 39-47.
Organisms: Escherichia coli
Natural substrates and products: [protein]-Npi-phospho-L-histidine + galactitol[side 1] -> [protein]-L-histidine + galactitol 1-phosphate[side 2] (high affinity towards galactitol)
Substrates and products: the enzyme shows no detectable affinity for D-mannitol; [protein]-Npi-phospho-L-histidine + D-glucitol[side 1] -> [protein]-L-histidine + D-glucitol 1-phosphate[side 2] (the enzyme shows also good affinity for D-glucitol)
KM: 0.0044 mM for galactitol[side 1] (at pH 7.6 and 25°C); 0.8 mM for D-glucitol[side 1] (at pH 7.6 and 25°C)
Localisation: membrane
Names used: EIIGat; gatA

Volpon, L.; Young, C.R.; Matte, A.; Gehring, K. NMR structure of the enzyme GatB of the galactitol-specific phosphoenolpyruvate-dependent phosphotransferase system and its interaction with GatA (2006), Protein Sci., 15, 2435-2441.
Organisms: Escherichia coli
Natural substrates and products: [protein]-Npi-phospho-L-histidine + galactitol[side 1] -> [protein]-L-histidine + galactitol 1-phosphate[side 2]
Localisation: membrane
Cloning: expressed in Escherichia coli BL21(DE3) cells
Purification: Ni2+-loaded chelating Sepharose column chromatography and Superdex 75 gel filtration
Names used: galactitol-specific phosphoenolpyruvate-dependent phosphotransferase system; galactitol-specific transporter; GatB (IIB subunit); IIBgat (subunit); IIGat

Aboulwafa, M.; Zhang, Z.; Saier, M.J. Protein Protein interactions in the cytoplasmic membrane apparently influencing sugar transport and phosphorylation activities of the E. coli phosphotransferase system (2019), PLoS ONE, 14, e0219332.
Organisms: Escherichia coli
Protein: gatA (P69828), gatB (P37188), gatC (P69831)
Natural substrates and products: [protein]-Npi-phospho-L-histidine + galactitol[side 1] -> [protein]-L-histidine + galactitol 1-phosphate[side 2]
Expression: down-regulated (high level expression of the fructose EII complex inhibits the galactitol phosphotransferase system)
Names used: galactitol phosphotransferase system; GatA/GatB/GatC; IIAGat/IIBGat/IICGat